ackr3a (ZFIN:ZDB-GENE-070301-5)
GO-CAM causal activity model. Organism: Danio rerio.

Annotated activities:
- ackr3a acts causally upstream of or within chemotaxis [mutant phenotype: PMID 24119842]
- ackr3a acts causally upstream of or within posterior lateral line neuromast primordium migration [genetic interaction: PMID 24119842]